RHEA:51772: 2-acylphloroglucinol 4-prenyltransferase

Enzyme classification: EC 2.5.1.136, 2-acylphloroglucinol 4-prenyltransferase
Equation: phlorisobutanophenone + dimethylallyl diphosphate = 4-prenylphlorisobutanophenone + diphosphate
Left side:
- phlorisobutanophenone [2-isobutyrylphloroglucinol]: CHEBI:133419; formula C10H12O4, charge 0; SMILES CC(C)C(=O)c1c(O)cc(O)cc1O
- dimethylallyl diphosphate [prenyl diphosphate(3−)]: CHEBI:57623; formula C5H9O7P2, charge -3; SMILES CC(C)=CCOP(=O)([O-])OP(=O)([O-])[O-]
Right side:
- 4-prenylphlorisobutanophenone [2-isobutyryl-4-prenylphloroglucinol]: CHEBI:134342; formula C15H20O4, charge 0; SMILES CC(C)=CCc1c(O)cc(O)c(C(=O)C(C)C)c1O
- diphosphate [diphosphate(3−)]: CHEBI:33019; formula HO7P2, charge -3; SMILES O=P([O-])([O-])OP(=O)([O-])O
Reaction SMILES (left to right): CC(C)C(=O)C1=C(O)C=C(O)C=C1O.CC(C)=CCOP(=O)([O-])OP(=O)([O-])[O-]>>CC(C)=CCC1=C(O)C(C(=O)C(C)C)=C(O)C=C1O.O=P([O-])([O-])OP(=O)([O-])O
Status: approved, chemically balanced.
Cross-references: MetaCyc RXN-7812
Specific form of: a 2-acylphloroglucinol + dimethylallyl diphosphate = a 2-acyl-4-prenylphloroglucinol + diphosphate (RHEA:51752)

Literature: PMID:22166201, PMID:25564559
